MNXR147857: Alditol:NAD+ 1-oxidoreductase

Reaction: NADH + Aldose = Alditol + NAD(+)
Not balanced or not checked.
Compounds:
- NADH (MNXM10; chebi:57945), C21H27N7O14P2, charge -2, SMILES NC(=O)C1=CN([C@@H]2O[C@H](COP(=O)([O-])OP(=O)([O-])OC[C@H]3O[C@@H](N4C=NC5=C4N=CN=C5N)[C@H](O)[C@@H]3O)[C@@H](O)[C@H]2O)C=CC1
- Aldose (MNXM733553; seedM:cpd11854), C2H3O2*, charge 0, SMILES [*]C(O)C=O
- Alditol (MNXM740827; seedM:cpd11734), C2H5O2*, charge 0, SMILES [*]C(O)CO
- NAD(+) (MNXM8; chebi:57540), C21H26N7O14P2, charge -1, SMILES NC(=O)C1=CC=C[N+]([C@@H]2O[C@H](COP(=O)([O-])OP(=O)([O-])OC[C@H]3O[C@@H](N4C=NC5=C4N=CN=C5N)[C@H](O)[C@@H]3O)[C@@H](O)[C@H]2O)=C1
EC numbers: 1.1.1.21 (aldose reductase)

The same reaction in each source database:
- ModelSEED rxn06252 (Alditol:NAD+ 1-oxidoreductase; R02819): NAD + Alditol = NADH + H+ + Aldose
